Reaction: phosphatidylethanolamine (MNXM115) + G00149 (MNXM7903) = G13044 (MNXM13348) + 1,2-Diacyl-sn-glycerol (MNXM738571)
Not balanced or not checked.
Compounds:
- phosphatidylethanolamine (MNXM115; chebi:16038), C7H12NO8P*2, charge 0, SMILES [*]C(=O)OCC(COP(=O)(O)OCCN)OC([*])=O
- G00149 (MNXM7903; keggG:G00149)
- G13044 (MNXM13348; keggG:G13044)
- 1,2-Diacyl-sn-glycerol (MNXM738571; seedM:cpd11423), C5H6O5*2, charge 0, SMILES [*]C(=O)OCC(CO)OC([*])=O

The same reaction in each source database:
- ModelSEED: Phosphatidylethanolamine + G00149 = 1,2-Diacyl-sn-glycerol + G13044

Names: CHLREDRAFT_186686 hypothetical protein  [SP:A8I9K8_CHLRE]; CHLREDRAFT_186686 hypothetical protein [SP:A8I9K8_CHLRE]; R_R08107_c

Source identifiers: ModelSEED rxn34322
MetaNetX MNXR180638
